The active pathway of 5mC demethylation
Synthesis of DNA oligos containing 2′-deoxy-2′-fluoro-D-arabinofuranosyl-5-carboxylcytosine as hTDG inhibitor. Qing Dai, et al. Tetrahedron. ;68(26):5145-5151. PMC3375917, F1
